EIF4G3: pathway-derived functional interactions
Reactome functional interaction network. Organism: Homo sapiens.

EIF4G3 is functionally linked, without direction, to [same complex] EIF4A1, EIF4A2, EIF4A3, EIF4E, EIF4E3.
EIF4G3 is functionally linked, without direction, to [shared input] ARIH1, EIF4E2, HERC5, ISG15, UBE2L6.